AAP5
Organism: Arabidopsis thaliana
Protein name: Amino acid permease 5

Ligands in cell-cell communication lists:
1. PAP3 (Purple acid phosphatase 3): listed by PlantPhoneDB; from IntAct; from BIOGRID